M1C integrates inflammatory and proliferative stress responses with chromatin remodeling in regulating gene expression and the CSC state
Evolution of the MUC1 gene in eutherian mammals as an adaptation responsible for the increasing incidence of cancer in humans. Donald W. Kufe, et al. Biochim Biophys Acta Rev Cancer. 2026 Apr;1881(2). PMC12958477, F8

M1C integrates inflammatory and proliferative stress responses with chromatin remodeling in regulating gene expression and the CSC state. The inflammatory M1C → NF-κB pathway drives (i) DNMTs and global DNA methylation, (ii) PRC2/EZH2 and H3K27 methylation, and (iii) COMPASS and H3K4 methylation. COMPASS counteracts PRC2 regulation of gene expression. The proliferative M1C → E2F1 pathway activates the SWI/SNF BAF and PBAF chromatin remodeling complexes. M1C → E2F1 signaling also regulates EZH2, which is counteracted by the SWI/SNF complexes. M1C-induced activation of the inflammatory/NF-κB and proliferative/E2F1 pathways thus has the capacity to fine-tune the intersection of PRC2, COMPASS and SWI/SNF in regulating gene expression patterns. Of significance and in addition to driving transcription of PRC2 and SWI/SNF genes, M1C forms direct complexes with EZH2 and BAF/PBAF proteins and thereby regulates enhancer-like sequences (ELS) and expression of genes that contribute to stemness and the CSC state

Text mining of the figure suggests these Homo sapiens genes: ME3, JUN, TF, WDR5, EZH2
